AR-R 17779
organism not stated, Comparative Toxicogenomics Database, MeSH C408128

Interactions in context:
- AR-R 17779 binds to and results in increased activity of CHRNA7 protein (PMID 10945867, 16790237)
